Alanine biosynthesis II

Organism: Oryza sativa
Source: Plant Reactome R-OSA-1119330; GO: alanine biosynthetic process (GO:0006523)

Parent pathway: Amino acid biosynthesis

alanine biosynthesis II
Pyruvate and L-glutamate are converted to L-alanine and Alpha-ketoglutarate by the enzymatic activity of Alanine transaminase. The reaction also procedes in the opposite direction giving pyruvate and L-glutamate as products. . In Arabidopsis thaliana the enzymes that catalyze this reaction are empirically reported to have four aminotranferase activities.
Developed by Gramene.org

Steps:

(1) Alanine aminotransferase
alanine biosynthesis II
Pyruvate and L-glutamate are converted to L-alanine and Alpha-ketoglutarate by the enzymatic activity of Alanine transaminase. The reaction also procedes in the opposite direction giving pyruvate and L-glutamate as products. . In Arabidopsis thaliana the enzymes that catalyze this reaction are empirically reported to have four aminotranferase activities.
Equation: 2OG + L-Ala → L-Glu + PYR
Compartment: cytosol
Catalyst: Alanine transaminase, L-alanine:2-oxoglutarate transaminase activity (EC 2.6.1.2)
Where:
  2OG = 2-oxoglutarate(2-)
  L-Ala = L-alanine zwitterion
  L-Glu = L-glutamate(1-)
  PYR = pyruvate
  Alanine transaminase = any of Alanine transaminase (LOC_OS10G25130.1) (LOC4348524), Alanine transaminase (LOC_OS07G01760.1) (Os07g0108300), Alanine transaminase (LOC_OS10G25140.1), Alanine transaminase (LOC_OS03G08530.1), Alanine Transaminase ( LOC_OS01G07500.1) (TAR2), aminotransferase (LOC_OS07G42600.1) (OsI_26881)

Members (5): LOC4348524, LOC_OS03G08530.1, LOC_OS10G25140.1, Os07g0108300, TAR2
Oryza sativa Indica Group genes: OsI_26881